Tmem107 (MGI:MGI:1914160)
GO-CAM causal activity model. Organism: Mus musculus.

Annotated activities:
- Tmem107 acts causally upstream of or within determination of left/right symmetry (occurs in stomach) [mutant phenotype: PMID 31887266]
- Tmem107 acts causally upstream of or within craniofacial suture morphogenesis [mutant phenotype: PMID 28954202]
- Tmem107 acts causally upstream of or within cilium organization (occurs in palatal shelf) [mutant phenotype: PMID 28954202]
- Tmem107 acts causally upstream of or within cilium assembly (occurs in node) [mutant phenotype: PMID 31887266]
- Tmem107 acts causally upstream of or within roof of mouth development (occurs in palatal shelf) [mutant phenotype: PMID 28954202]
- Tmem107 acts causally upstream of or within detection of nodal flow [mutant phenotype: PMID 31887266]
- Tmem107 acts causally upstream of or within determination of left/right symmetry (occurs in lung) [mutant phenotype: PMID 31887266]
- Tmem107 acts causally upstream of or within determination of left/right symmetry (occurs in heart) [mutant phenotype: PMID 31887266]
- Tmem107 acts causally upstream of or within regulation of gene expression (input Shh; input Sox9) [mutant phenotype: PMID 28954202]
- Tmem107 has no recorded molecular function [no data found: GO_REF:0000015]